Organism: Sinorhizobium fredii (strain NBRC 101917 / NGR234)

Sub-pathway: L-glutamate 5-semialdehyde from L-glutamate
Step 1 of 2: Glutamate 5-kinase, gene proB (NGR_c31710), UniProt C3M9Y0, EC 2.7.2.11
  L-glutamate + ATP = L-glutamyl 5-phosphate + ADP [RHEA:14877]
  Location: Cytoplasm
  Evidence for the pathway: by sequence model

Pathway: L-proline biosynthesis (amino-acid biosynthesis) in Sinorhizobium fredii (strain NBRC 101917 / NGR234).
